Relations of Homo sapiens TLX1NB in Comparative Toxicogenomics Database, through Pathway Commons

TLX1NB is affected by 4,4'-sulfonyldiphenol [PMID 30616060]; Aflatoxin B2 alpha [PMID 30157460]; benzo[a]pyrene [PMID 27901495]; valproic acid [PMID 29154799].